APOM, apolipoprotein M (Macaca mulatta)
=======================================

Lipid-related gene in the LIPID MAPS Proteome Database (LMP013817). Gene ID 715848. UniProt F7GJX6.

Alternate names: apolipoprotein M;
Map Location: chromosome:4
GO function: antioxidant activity (IEA); lipid transporter activity (IEA); phospholipid binding (IEA)
GO process: cholesterol efflux (IEA); high-density lipoprotein particle assembly (IEA); high-density lipoprotein particle clearance (IEA); high-density lipoprotein particle remodeling (IEA); lipoprotein metabolic process (IEA); negative regulation of plasma lipoprotein particle oxidation (IEA); reverse cholesterol transport (IEA)
GO component: discoidal high-density lipoprotein particle (IEA); extracellular vesicular exosome (IEA); low-density lipoprotein particle (IEA); spherical high-density lipoprotein particle (IEA); very-low-density lipoprotein particle (IEA)
Domains: Apolipoprotein M; Calycin-like